Okuonghae2020 - SEAIR model of COVID-19 transmission in Lagos, Nigeria (BioModels BIOMD0000000991)

Organism: Severe acute respiratory syndrome coronavirus 2; Homo sapiens
Publication: PMID 32834593
Annotated as: DOID:0080600

This work examines the impact of various non-pharmaceutical control measures (government and personal) on the population dynamics of the novel coronavirus disease 2019 (COVID-19) in Lagos, Nigeria, using an appropriately formulated mathematical model. Using the available data, since its first reported case on 16 March 2020, we seek to develop a predicative tool for the cumulative number of reported cases and the number of active cases in Lagos; we also estimate the basic reproduction number of the disease outbreak in the aforementioned State in Nigeria. Using numerical simulations, we show the effect of control measures, specifically the common social distancing, use of face mask and case detection (via contact tracing and subsequent testings) on the dynamics of COVID-19. We also provide forecasts for the cumulative number of reported cases and active cases for different levels of the control measures being implemented. Numerical simulations of the model show that if at least 55% of the population comply with the social distancing regulation with about 55% of the population effectively making use of face masks while in public, the disease will eventually die out in the population and that, if we can step up the case detection rate for symptomatic individuals to about 0.8 per day, with about 55% of the population complying with the social distancing regulations, it will lead to a great decrease in the incidence (and prevalence) of COVID-19.

Compartments: Lagos (size 1) NCIT:C16917

Species
- susceptible: initial 1.4368e+07. The susceptible humans.
- exposed: initial 441. Exposed humans (infected but not infectious and show no sign of disease).
- asymptomatic: initial 188; NCIT:C171133. Asymptomatically-infected undetected people.
- symptomatic: initial 212; NCIT:C171133. Symptomatically-infectious undetected humans.
- detected: initial 1; NCIT:C16210. Detected infectious people (symptomatic and asymptomatic).
- recovered: initial 0. Recovered people.
- deceased: initial 0; NCIT:C28554. Deaceased people due to corona.
- total_pop: initial 1.43688e+07; fixed
- detected_cumulative: initial 1. The sum over all detected cases over time.

Reactions
1. susceptible_to_exposed: susceptible => exposed
   rate = Lagos * lam * susceptible
   NCIT:C171133
2. exposed_to_symptomatic: exposed => symptomatic
   rate = Lagos * Rate_Law_for_exposed_to_symptomatic(sigma, nu, exposed)
   NCIT:C128320, NCIT:C168447
3. exposed_to_asymptopmatic: exposed => asymptomatic
   rate = Lagos * Rate_Law_for_exposed_to_asymptopmatic(sigma, nu, exposed)
   NCIT:C168121, NCIT:C128320
4. symptomatic_to_detected: symptomatic => detected + detected_cumulative
   rate = Lagos * psi * symptomatic
   NCIT:C16210
5. asymptomatic_to_detected: asymptomatic => detected + detected_cumulative
   rate = Lagos * theta * asymptomatic
   NCIT:C16210
6. symptomatic_to_recovered: symptomatic => recovered
   rate = Lagos * gamma_0 * symptomatic
   NCIT:C25746
7. asymptomatic_to_recovered: asymptomatic => recovered
   rate = Lagos * gamma_a * asymptomatic
   NCIT:C25746
8. detected_to_recovered: detected => recovered
   rate = Lagos * gamma_i * detected
   NCIT:C25746
9. symptomatic_to_deceased: symptomatic => deceased
   rate = Lagos * d_0 * symptomatic
   NCIT:C28554
10. detected_to_deceased: detected => deceased
   rate = Lagos * d_D * detected
   NCIT:C28554

Rules and equations
- total_pop = asymptomatic + detected + exposed + recovered + susceptible + symptomatic
- lam = transmission_rate_effective * (1 - eps) * (1 - delta) * (alpha * asymptomatic + symptomatic) / (total_pop - detected)

Functions
- Rate_Law_for_exposed_to_asymptopmatic(k1, k2, substrate) = k1 * k2 * substrate
- Rate_Law_for_exposed_to_symptomatic(k1, k2, substrate) = k1 * (1 - k2) * substrate

Parameters
transmission_rate_effective = 0.4236; gamma_a = 0.13978 1/d; gamma_0 = 0.13978 1/d; gamma_i = 0.0666667 1/d; psi = 0.0135 1/d; theta = 1.8999e-12 1/d; d_0 = 0.015 1/d; d_D = 0.015 1/d; sigma = 0.192308 1/d; nu = 0.5 1/d; alpha = 0.5 1/d; eps = 0
delta = 0; exposed_start = 441; asymptomatic_start = 188; symptomatic_start = 212

Initial assignments
- exposed = exposed_start
- asymptomatic = asymptomatic_start
- symptomatic = symptomatic_start
- gamma_i = 1 / 15
- theta = 1.8999 * 10^(-12)
- sigma = 1 / 5.2